ATF6: innate immunity interactions
Curated in InnateDB. Organism: Homo sapiens.

- APP interacts with ATF6 (physical association). protein array, PMID 21832049
- ATF6 interacts with XBP1 (physical association; XBP1 dna). electrophoretic mobility shift assay, chondrocyte, cartilage, PMID 24269637; chromatin immunoprecipitation assay, chondrocyte, cartilage, PMID 24269637